N(7)-methylguanine-tRNA biosynthesis in Sodalis glossinidius (strain morsitans)

Class: tRNA modification

Member: tRNA (guanine-N(7)-)-methyltransferase, gene trmB (SG2034), UniProt Q2NRB6, EC 2.1.1.33
  guanosine(46) in tRNA + S-adenosyl-L-methionine = N(7)-methylguanosine(46) in tRNA + S-adenosyl-L-homocysteine [RHEA:42708]
  Function: Catalyzes the formation of N(7)-methylguanine at position 46 (m7G46) in tRNA.
  Evidence for the pathway: by sequence model
